Pathway: protoporphyrin-IX biosynthesis
Organism: Leptospira biflexa serovar Patoc (strain Patoc 1 / ATCC 23582 / Paris)

Class: Porphyrin-containing compound metabolism

Sub-pathway: 5-aminolevulinate from L-glutamyl-tRNA(Glu)
Step 2 of 2: Glutamate-1-semialdehyde 2,1-aminomutase, gene hemL (LEPBI_I1168), UniProt B0SNK3, EC 5.4.3.8
  (S)-4-amino-5-oxopentanoate = 5-aminolevulinate [RHEA:14265]
  Cofactors: pyridoxal 5'-phosphate
  Location: Cytoplasm
  Evidence for the pathway: by sequence model
